Target: H2AJ
Organism: Homo sapiens
Identifier: Q9BTM1
Protein name: Histone H2A.J

Regulation collected from pathway and interaction resources:
- DZIP3 (E3 ubiquitin-protein ligase DZIP3) activates H2AJ [SIGNOR; PMID 18206970]
- SLBP (Histone RNA hairpin-binding protein) activates H2AJ [SIGNOR; PMID 19155325]
- AR (Androgen receptor) regulates transcription of H2AJ [HTRIdb; PMID 20610535]
- HIF1A (Hypoxia-inducible factor 1-alpha) regulates transcription of H2AJ [HTRIdb; PMID 19828020]
- Monoubiquitination at Lys119 by DZIP3 [SIGNOR; PMID 18206970]

Intercellular roles and location: ecm, intracellular